Fructose and mannose metabolism in Komagataella pastoris
Subsystem of Torres2019 - Contextualized P. pastoris GSMM under glucose growth and various oxygenation levels (BioModels MODEL1910040001), a genome-scale metabolic model of Komagataella pastoris. It holds 3 reactions and 7 genes.

1. mannose-1-phosphate guanylyltransferase (GDP) (MAN1PT2), EC 2.7.7.22
   H+ + GDP + D-Mannose 1-phosphate ⇌ Phosphate + GDP-D-mannose  (cytosol)
   Genes: COBRAProtein419 [PAS_chr2-1_0093] or COBRAProtein420 [PAS_chr3_0870]

2. D-Glucitol:NAD+ 2-oxidoreductase (SBTK6), EC 2.7.1.1
   ATP + D-Sorbitol → H+ + ADP + D-Sorbitol 6-phosphate  (cytosol)
   Genes: COBRAProtein522 [PAS_chr3_1192] or COBRAProtein194 [PAS_chr4_0624] or COBRAProtein520 [PAS_chr1-4_0447] or COBRAProtein521 [PAS_chr1-4_0561]

3. sorbitol-6-phosphate dehydrogenase (SBTPD), EC 1.1.1.140
   NAD+ + D-Sorbitol 6-phosphate → H+ + NADH + D-Fructose 6-phosphate  (cytosol)
   Genes: COBRAProtein105 [PAS_chr1-1_0490]

Genes: COBRAProtein419, COBRAProtein420, COBRAProtein105, COBRAProtein522, COBRAProtein194, COBRAProtein520, COBRAProtein521